Organism: Homo sapiens

Regulation collected from pathway and interaction resources:
- ESRRG (Estrogen-related receptor gamma) induces transcription of [this gene product] [TransmiR; PMID 18776219]
- HIF1A (Hypoxia-inducible factor 1-alpha) regulates transcription of [this gene product] [TransmiR; PMID 22962609]
- JUN (Transcription factor Jun) represses transcription of [this gene product] [TransmiR; PMID 23762330]
- NFKB1 (Nuclear factor NF-kappa-B p105 subunit) induces transcription of [this gene product] [TransmiR; PMID 27869168]
- NR0B2 (Nuclear receptor subfamily 0 group B member 2) represses transcription of [this gene product] [TransmiR; PMID 18776219]
- TP53 (Cellular tumor antigen p53) induces transcription of [this gene product] [TransmiR; PMID 23762330]

Target: hsa-miR-127-5p
Identifier: MIMAT0004604